Psmb3 (MGI:MGI:1347014)
GO-CAM causal activity model. Organism: Mus musculus.

Annotated activities:
- Psmb3 has endopeptidase activity [sequence orthology: PMID 10436176]
- Psmb3 acts causally upstream of or within protein catabolic process [author statement supported by traceable reference: PMID 10436176]
Other statements:
- Psmb3 (part of proteasome core complex) [direct assay: PMID 20498273]